# Calcium levulinate anhydrous
KEGG compound C18380

[Properties]
Formula: C10H14CaO6
Exact mass: 270.0416
Mol weight: 270.2926

[Classification]
Animal drugs in Japan > 96  Agents affecting metabolism > 963  Mineral and preparations > 9631  Calcium compounds and preparations (except calcium iodid and calcium bromide)

[Cross-references]
CAS: 591-64-0
PubChem: 124489054
ChEBI: 81717
